Nitrogen metabolism in Corynebacterium striatum
Subsystem of iCstr1116FB23 (BioModels MODEL2304270004), a genome-scale metabolic model of Corynebacterium striatum. It holds 4 reactions and 4 genes.

1. FORAMD, EC 3.5.1.49
   Formamide + H2O → Formate + Ammonium  (default)

2. Glutamine synthetase (GLNS), EC 6.3.1.2
   ATP + L-Glutamate + Ammonium → ADP + L-Glutamine + H+ + Phosphate  (default)
   Genes: I6I73_11335 or I6I73_11400

3. Glutamate dehydrogenase (NADP) (GLUDy), EC 1.4.1.13, 1.4.1.3, 1.4.1.4
   L-Glutamate + H2O + NADP+ ⇌ 2-Oxoglutarate + H+ + NADPH + Ammonium  (default)
   Genes: I6I73_11925

4. HCO3 equilibration reaction (HCO3E), EC 4.2.1.1
   CO2 + H2O ⇌ H+ + Bicarbonate  (default)
   Genes: I6I73_09565 (can also be spontaneous)

Genes: I6I73_11335, I6I73_11400, I6I73_11925, I6I73_09565